Set: ROMERO_SOM2_UP
Species: Arabidopsis thaliana
Database: PlantGSEA
Description: SOM2-up (TableS4 PubmedID:18545680)

Viruses adapt to their hosts by evading defense mechanisms and taking over cellular metabolism for their own benefit. Alterations in cell metabolism as well as side-effects of antiviral responses contribute to symptoms development and virulence. Sometimes, a virus may spill over from its usual host species into a novel one, where usually will fail to successfully infect and further transmit to new host. However, in some cases, the virus transmits and persists after fixing beneficial mutations that allow for a better exploitation of the new host. This situation would represent a case for a new emerging virus. Here we report results from an evolution experiment in which a plant virus was allowed to infect and evolve on a na?ve host. After 17 serial passages, the viral genome has accumulated only five changes, three of which were non-synonymous. An amino acid substitution in the viral VPg protein was responsible for the appearance of symptoms, whereas one substitution in the viral P3 protein the epistatically contributed to exacerbate severity. DNA microarray analyses show that the evolved and ancestral viruses affect the global patterns of host gene expression in radically different ways. A major difference is that genes involved in stress and pathogen response are not activated upon infection with the evolved virus, suggesting that selection has favored viral strategies to escape from host defenses
Authors: Liming Lai and Xijin Ge
Collection: Literature

Genes (98):
- ABS2 (AP2/B3-like transcriptional factor family protein)
- ADF6 (actin depolymerizing factor 6)
- AIRP1 (RING/U-box superfamily protein)
- AT1G01640 (BTB/POZ domain-containing protein)
- AT1G01725 (adenylosuccinate synthetase)
- AT1G02470 (Polyketide cyclase/dehydrase and lipid transport superfamily protein)
- AT1G09290 (uncharacterized protein)
- AT1G22930 (T-complex protein 11)
- AT1G26665 (Mediator complex, subunit Med10)
- AT1G28580 (GDSL-like Lipase/Acylhydrolase superfamily protein)
- AT1G29640 (senescence regulator (Protein of unknown function, DUF584))
- AT1G33350 (Pentatricopeptide repeat (PPR) superfamily protein)
- AT1G34440 (uncharacterized protein)
- AT1G49840 (glutamyl-tRNA (Gln) amidotransferase subunit A (DUF620))
- AT1G52930 (Ribosomal RNA processing Brix domain protein)
- AT1G54575 (uncharacterized protein)
- AT1G70810 (Calcium-dependent lipid-binding (CaLB domain) family protein)
- AT1G73380 (uncharacterized protein)
- AT1G76590 (PLATZ transcription factor family protein)
- AT2G04410 (RPM1-interacting protein 4 (RIN4) family protein)
- AT2G05540 (Glycine-rich protein family)
- AT2G15960 (stress-induced protein)
- AT2G16595 (Translocon-associated protein (TRAP), alpha subunit)
- AT2G36340 (DNA-binding storekeeper protein-related transcriptional regulator)
- AT2G37750 (uncharacterized protein)
- AT3G07660 (flocculation protein (DUF1296))
- AT3G11100 (sequence-specific DNA binding transcription factor)
- AT3G11600 (E3 ubiquitin-protein ligase)
- AT3G19520 (hypothetical protein (DUF626))
- AT3G21790 (UDP-Glycosyltransferase superfamily protein)
- AT3G24080 (KRR1 family protein)
- AT3G47800 (Galactose mutarotase-like superfamily protein)
- AT3G57490 (Ribosomal protein S5 family protein)
- AT3G60180 (P-loop containing nucleoside triphosphate hydrolases superfamily protein)
- AT4G05460 (RNI-like superfamily protein)
- AT4G05590 (pyruvate carrier-like protein)
- AT4G09760 (Protein kinase superfamily protein)
- AT4G12290 (Copper amine oxidase family protein)
- AT4G18580 (uncharacterized protein)
- AT4G22380 (Ribosomal protein L7Ae/L30e/S12e/Gadd45 family protein)
- AT4G33540 (metallo-beta-lactamase family protein)
- AT4G39190 (nucleolar-like protein)
- AT5G01350 (UvrABC system C protein)
- AT5G06370 (NC domain-containing protein-like protein)
- AT5G12190 (RNA-binding (RRM/RBD/RNP motifs) family protein)
- AT5G17190 (B-cell receptor-associated-like protein)
- AT5G20460 (uncharacterized protein)
- AT5G23405 (HMG-box (high mobility group) DNA-binding family protein)
- AT5G25770 (alpha/beta-Hydrolases superfamily protein)
- AT5G39140 (myb-like protein Q)
- AT5G39520 (hypothetical protein (DUF1997))
- AT5G39850 (Ribosomal protein S4)
- AT5G40720 (C3H4 type zinc finger protein (DUF23))
- AT5G42420 (Nucleotide-sugar transporter family protein)
- AT5G53730 (Late embryogenesis abundant (LEA) hydroxyproline-rich glycoprotein family)
- AT5G55530 (Calcium-dependent lipid-binding (CaLB domain) family protein)
- AT5G55560 (Protein kinase superfamily protein)
- AT5G58570 (uncharacterized protein)
- ATB' ALPHA (Protein phosphatase 2A regulatory B subunit family protein)
- ATG8D (Ubiquitin-like superfamily protein)
- BGLU11 (beta glucosidase 11)
- BGLU25 (beta glucosidase 25)
- CAD1 (cinnamyl-alcohol dehydrogenase)
- CAT3 (catalase 3)
- CAX7 (calcium exchanger 7)
- CIPK3 (CBL-interacting protein kinase 3)
- CYCT1;3 (cyclin T 1;3)
- DYL1 (dormancy-associated protein-like 1)
- FIB1 (fibrillarin 1)
- GLT1 (NADH-dependent glutamate synthase 1)
- GLYI7 (Lactoylglutathione lyase / glyoxalase I family protein)
- GRF8 (general regulatory factor 8)
- GRXS13 (Glutaredoxin family protein)
- GSTZ1 (glutathione S-transferase zeta 1)
- HIR1 (SPFH/Band 7/PHB domain-containing membrane-associated protein family)
- HIS1-3 (histone H1-3)
- HWI1 (Receptor-like protein kinase-related family protein)
- KELP (transcriptional coactivator p15 (PC4) family protein (KELP))
- MES9 (methyl esterase 9)
- NAS3 (nicotianamine synthase 3)
- NBR1 (ubiquitin-associated (UBA)/TS-N domain-containing protein / octicosapeptide/Phox/Bemp1 (PB1) domain-containing protein)
- NFXL1 (NF-X-like 1)
- PMT6 (Major facilitator superfamily protein)
- PP2-B1 (phloem protein 2-B1)
- RCAR3 (regulatory components of ABA receptor 3)
- RPT5B (26S proteasome AAA-ATPase subunit RPT5B)
- Tic20-IV (translocon at the inner envelope membrane of chloroplasts 20-IV)
- TOC34 (translocon at the outer envelope membrane of chloroplasts 34)
- TPS10 (trehalose phosphate synthase)
- UGE1 (UDP-D-glucose/UDP-D-galactose 4-epimerase 1)
- UMAMIT29 (nodulin MtN21 /EamA-like transporter family protein)
- UMAMIT40 (nodulin MtN21 /EamA-like transporter family protein)
- VAMP713 (vesicle-associated membrane protein 713)
- WDR55 (transducin family protein / WD-40 repeat family protein)
- WRKY26 (WRKY DNA-binding protein 26)
- WRKY45 (WRKY DNA-binding protein 45)
- XTH25 (xyloglucan endotransglucosylase/hydrolase 25)
- YLS2 (Calcium-dependent phosphotriesterase superfamily protein)
